Automatic matches of the figure's words to Homo sapiens gene names (unchecked): TNFSF8, HBE1, ITK, SLC22A3, CRK, MAPK14, MAPK1, AIMP2, GRAP2, AHSA1, POLDIP2, MAPK11, MAPK12, MAPK13, MAPK8, MAPK9, MAPK10, COL6A1, COL6A2, COL6A3, COL6A5, COL6A6, COL7A1, COL8A1, COL8A2, COL9A1, COL9A2, COL9A3, COL10A1, COL11A1, COL11A2, COL12A1, COL13A1, COL14A1, COL15A1, COL16A1, COL17A1, COL18A1, COL19A1, COL20A1, COL21A1, COL22A1, COL23A1, COL24A1, COL25A1, COL26A1, COL27A1, COL28A1, COL1A1, COL1A2, COL4A1, COL4A2, COL4A3, COL4A4, COL4A5, COL4A6, COL5A1, COL5A2, COL5A3

Caption: CD30L, CD30 ligand; EMT, epithelial-mesenchymal transition; ECM, extracellular matrix; JNK, c-Jun N-terminal kinase; MAPK, mitogen-activated protein kinase; WT, wild-type; si-NC, small interfering RNA negative control; HBE, human bronchial epithelial
Paper: Targeting CD30L Alleviates Airway Remodeling via JNK/p38 MAPK Pathway in OVA-Induced Asthmatic Mice. Changjuan Xu, et al. Allergy Asthma Immunol Res. 2026 May;18(3). PMC13226872, F9
Pathway figure: Targeting CD30L Alleviates Airway Remodeling via JNK/p38 MAPK Pathway in OVA-Induced Asthmatic Mice
